# RUMGNA_00848 regulon

Organism: Bacteroides pectinophilus ATCC 43243
Source: RegPrecise 3
Regulator type: Transcription factor
Size: 3 genes in 1 operons
Method: comparative genomics reconstruction; positions are relative to the first gene's start codon

Regulated operons:
- RUMGNA_00848-BH0652-BH0653. Site: CGTACATACTGTATATAGTGTGTATATACGGATGATGCG at -109 (score 6.3). Genes: RUMGNA_00848 (BACPEC_02167): Transcriptional regulator, GntR family; BH0652 (BACPEC_02168): ABC-type multidrug transport system, ATPase component; BH0653 (BACPEC_02169): ABC-type multidrug transport system, permease component.

Biological process: Multidrug resistance; Multidrug efflux
Regulator family: GntR/Others
Regulator locus tag: BACPEC_02167
Regulog: RUMGNA_00848 - Clostridia-3
